Organism: Homo sapiens
Type: enzyme
EC: 2.4.2.3
General function: Involved in transferase activity, transferring pentosyl groups
Specific function: Catalyzes the reversible phosphorylytic cleavage of uridine and deoxyuridine to uracil and ribose- or deoxyribose-1-phosphate. The produced molecules are then utilized as carbon and energy sources or in the rescue of pyrimidine bases for nucleotide synthesis. Shows substrate specificity and accept uridine, deoxyuridine, and thymidine as well as the two pyrimidine nucleoside analogs 5-fluorouridine and 5-fluoro-2(')-deoxyuridine as substrates.
Domains: PNP_UDP_1 (PF01048)

## Reactions
reaction R01876 (experimental data)
reaction R08229 (experimental data)

## Pathways
Beta Ureidopropionase Deficiency (SMP00172); Dihydropyrimidinase Deficiency (SMP00178); Drug metabolism - other enzymes (map00983); MNGIE (Mitochondrial Neurogastrointestinal Encephalopathy) (SMP00202); Pyrimidine metabolism (map00240); Pyrimidine metabolism (map00240); UMP biosynthesis via salvage pathway; UMP Synthase Deficiency (Orotic Aciduria) (SMP00219)

## Associated metabolites
Fluorouracil (PMID 16720348); Uridine; Phosphate; Uracil; Ribose 1-phosphate; 5-Fluorouridine

## Gene Ontology
Biological process: pyrimidine nucleoside catabolic process; uridine metabolic process; nucleotide catabolic process; UMP salvage; pyrimidine nucleoside salvage; pyrimidine nucleobase metabolic process
Cellular component: cytosol; type III intermediate filament
Component: cytoplasm; intracellular part; cell part
Function: uridine phosphorylase activity; catalytic activity; transferase activity; transferase activity, transferring glycosyl groups; transferase activity, transferring pentosyl groups
Molecular function: uridine phosphorylase activity
Process: nitrogen compound metabolic process; cellular nitrogen compound metabolic process; nucleobase, nucleoside, nucleotide and nucleic acid metabolic process; nucleobase, nucleoside and nucleotide metabolic process; metabolic process; nucleoside phosphate metabolic process; nucleotide metabolic process; nucleotide catabolic process; nucleoside metabolic process

## References
PMID 14702039, PMID 15815621, PMID 15489334, PMID 12849978

Protein: Uridine phosphorylase 2 (gene UPP2, UniProt O95045, HMDBP06424, locus 2q24.1); also called UPase 2, UrdPase 2